VDAC2: innate immunity interactions
Curated in InnateDB. Organism: Homo sapiens.

BCL2L1 interacts with VDAC2 (physical association). anti tag coimmunoprecipitation, epithelial cell, melanoma cell line, PMID 22705850
CDK2 interacts with VDAC2 (physical association). coimmunoprecipitation, embryonic stem cell line, PMID 21319273; affinity chromatography technology, PMID 21319273
Complex of 3 interactors (physical association). anti bait coimmunoprecipitation, epithelial cell, pulmonary artery, PMID 22842492
Complex of 3 interactors (physical association). anti tag coimmunoprecipitation, epithelial cell, melanoma cell line, PMID 22705850